# Ventricular Dysfunction, Left
Organism: Homo sapiens
Source: DisGeNet, disease

Members (22):
- ADCY5, ADRB2, AGT, ATM, ATP1A3, ATP2A2, CSF3, EPHX2, FAS, IDH2, IL6, INS, ITLN1, NPPB, NR3C2, PLAT, PLN, RAC1, SOD2, TLR4, TNNT2, VDAC1